Curated chemical-gene interactions, Comparative Toxicogenomics Database
Organism: Chrysemys picta

Interactions in context:
- the compound inhibits the reaction [[6-fluorotestosterone co-treated with Norgestrel] binds to and results in increased activity of AR protein] (PMID 33049310)
- the compound binds to and results in increased activity of ESR1 protein (PMID 33049310)
- the compound binds to and results in increased activity of THRA protein (PMID 33049310)

Compound: atraric acid (MeSH C480398)
